N-Glycan biosynthesis
KEGG network variation map nt06015, Homo sapiens
Category: Pathway view; Glycan/glycoprotein metabolism

## Members
* N-Glycan precursor biosynthesis, farnesy-PP to P-Dol (N00675): F-PP -- (DHDDS+NUS1) >> DHRSX >> SRD5A3 >> DOLK -> P-Dol
* N-Glycan precursor biosynthesis, ALG7 to ALG11 (N00653): P-Dol -- ALG7 >> (ALG13+ALG14) >> ALG1 >> ALG2 >> ALG11 -> G00006
* N-Glycan precursor biosynthesis, Glc-6P to Man-P-Dol (N00667): Glc-6P -- GPI >> MPI >> PMM1/2 >> GMPP >> DPM1/2/3 -> Man-P-Dol
* Transport of Man5GlcNAc2-PP-dolichol (N00830): G00006 -- RFT1 -> G00006(ER)
* N-Glycan precursor biosynthesis, ALG3 to ALG9 (N00680): G00006+Man-P-Dol -- ALG3 >> ALG9 >> ALG12 >> ALG9 -> G00007
* N-Glycan precursor biosynthesis, Glc-6P to UDP-Glu (N00673): Glc-6P -- PGM1/2 >> UGP2 -> UDP-Glc
* N-Glycan precursor biosynthesis, P-Dol to Glc-P-Dol (N00682): UDP-Glc+P-Dol -- ALG5 -> Glc-P-Dol
* N-Glycan precursor biosynthesis, ALG6 to OST (N00681): G00007+Glc-P-Dol -- ALG6 >> ALG8 >> ALG10 >> (STT+OST) -> G00009
* N-Glycan biosynthesis (N00820): G00009 -- MOGS >> GANAB >> MAN1 >> MGAT1 >> MAN2 >> MGAT2 >> FUT8 >> B4GALT >> ST6GAL -> G00018
* Transport of GDP-fucose (N00824): GDP-Fuc -- SLC35C1 -> GDP-Fuc(Golgi)
* Transport of UDP-galactose (N00826): UDP-Gal -- SLC35A2 -> UDP-Gal(Golgi)
* Transport of CMP-N-acetylneuraminate (N00828): CMP-Neu5Ac -- SLC35A1 -> CMP-Neu5Ac(Golgi)

## Diseases
* Congenital disorders of glycosylation type I (CDG-I) (H00118)
* Congenital disorders of glycosylation type II (CDG-II) (H00119)

## Cross-references
* PATH: hsa00510 hsa00520
* MD: hsa_M00055 hsa_M00072 hsa_M00073 hsa_M00075
